Pathway: L-valine biosynthesis
Organism: Roseiflexus castenholzii (strain DSM 13941 / HLO8)

Class: Amino-acid biosynthesis

Sub-pathway: L-valine from pyruvate
Step 2 of 4: Ketol-acid reductoisomerase (NADP(+)), gene ilvC (Rcas_1555), UniProt A7NJH8, EC 1.1.1.86
  (2R)-2,3-dihydroxy-3-methylbutanoate + NADP(+) = (2S)-2-acetolactate + NADPH + H(+) [RHEA:22068]
  (2R,3R)-2,3-dihydroxy-3-methylpentanoate + NADP(+) = (S)-2-ethyl-2-hydroxy-3-oxobutanoate + NADPH + H(+) [RHEA:13493]
  Cofactors: Mg(2+)
  Function: Involved in the biosynthesis of branched-chain amino acids (BCAA). Catalyzes an alkyl-migration followed by a ketol-acid reduction of (S)-2-acetolactate (S2AL) to yield (R)-2,3-dihydroxy-isovalerate. In the isomerase reaction, S2AL is rearranged via a Mg-dependent methyl migration to produce 3-hydroxy-3-methyl-2-ketobutyrate (HMKB). In the reductase reaction, this 2-ketoacid undergoes a metal-dependent reduction by NADPH to yield (R)-2,3-dihydroxy-isovalerate.
  Evidence for the pathway: by sequence model
Step 3 of 4: Dihydroxy-acid dehydratase, gene ilvD (Rcas_2979), UniProt A7NNA3, EC 4.2.1.9
  (2R)-2,3-dihydroxy-3-methylbutanoate => 3-methyl-2-oxobutanoate + H2O [RHEA:24809]
  (2R,3R)-2,3-dihydroxy-3-methylpentanoate => (S)-3-methyl-2-oxopentanoate + H2O [RHEA:27694]
  Cofactors: [2Fe-2S] cluster, Mg(2+)
  Function: Functions in the biosynthesis of branched-chain amino acids. Catalyzes the dehydration of (2R,3R)-2,3-dihydroxy-3-methylpentanoate (2,3-dihydroxy-3-methylvalerate) into 2-oxo-3-methylpentanoate (2-oxo-3-methylvalerate) and of (2R)-2,3-dihydroxy-3-methylbutanoate (2,3-dihydroxyisovalerate) into 2-oxo-3-methylbutanoate (2-oxoisovalerate), the penultimate precursor to L-isoleucine and L-valine, respectively.
  Evidence for the pathway: by sequence model
